Organism: Corynebacterium glutamicum (strain ATCC 13032 / DSM 20300 / JCM 1318 / BCRC 11384 / CCUG 27702 / LMG 3730 / NBRC 12168 / NCIMB 10025 / NRRL B-2784 / 534)

Sub-pathway: L-homocysteine from S-adenosyl-L-homocysteine
Step 1 of 1: Adenosylhomocysteinase, gene ahcY (Cgl0752), UniProt Q8NSC4, EC 3.13.2.1
  S-adenosyl-L-homocysteine + H2O = L-homocysteine + adenosine [RHEA:21708]
  Cofactors: NAD(+)
  Location: Cytoplasm
  Evidence for the pathway: by sequence model

Pathway: L-homocysteine biosynthesis (amino-acid biosynthesis) in Corynebacterium glutamicum (strain ATCC 13032 / DSM 20300 / JCM 1318 / BCRC 11384 / CCUG 27702 / LMG 3730 / NBRC 12168 / NCIMB 10025 / NRRL B-2784 / 534).
